Emerging role of mTOR in the response to cancer therapeutics
Emerging role of mTOR in the response to cancer therapeutics. Erika Ilagan, et al. Trends Cancer. 2016 May;2(5):241-251. PMC5033243, F3

A simple model of the response and progression of a tumor treated with a therapeutic targeting the initial driving oncogenic pathway. Inhibitor A blocks Oncogene A (Onc-A), which attenuates signaling to multiple downstream effectors, including mTORC1. If the Onc-A pathway is the primary, non-redundant route to mTORC1, a robust anti-tumor response will be observed. Acquired resistance can develop due to bypass activation of a parallel pathway through Oncogene-B (Onc-B) resulting in sustained mTORC1 signaling in the presence of Inhibitor-A. This resistance can be overcome through combination therapy with an mTOR inhibitor in settings of both innate (i.e. initial non-responsive) and acquired resistance.

Possible Homo sapiens genes, matched automatically to the figure's text: MTOR, RPTOR
